Pathway figure: Molecular biology of autoinflammatory diseases
Paper: Molecular biology of autoinflammatory diseases. Junya Masumoto, et al. Inflamm Regen. 2021;41:33. PMC8507398, F9
Automatic matches of the figure's words to Homo sapiens gene names (unchecked): RIPK2, CYLD, NOD1, NOD2, TAB2, TAB1, TRAF6, TIRAP, MYD88, IRAK4, IRAK1, TAB3, OTULIN, SHARPIN, TRADD, TRAF2, TRAF5, RIPK1

Caption: Autoinflammatory disease-related NF-κB activation pathway. In normal, upon recognition of DAMPs, PAMPs, or appropriate ligands, TLR, TNFR, Nod1, and Nod2 activate NF-κB. Dysregulations of the NF-κB signaling are closely linking to autoinflammatory diseases called relopathies. The NF-κB activation pathway is regulated by polyubiquitination chains
